Pathway figure: Metabolic areas involved in FTY720-related rescue of APP/PS1 changes in metabolism and phenotype
Paper: Fingolimod normalizes metabolic signatures associated with synaptic plasticity and memory in APP/PS1 model: Sphingosine-1-phosphate receptor a therapeutic target for Alzheimer’s. Karel Kalecký, et al. Sci Rep. 2026;16(NA). PMC13096423, F6
Text mining of the figure suggests these Homo sapiens genes: SMS, FAS, MICE, APP, PSD, PSS, PLA1A

Caption: Metabolic areas involved in FTY720-related rescue of APP/PS1 changes in metabolism and phenotype. Pathway map encompassing APP/PS1 metabolic alterations corrected by FTY720 and top 10 metabolic analytes best corresponding to FTY720-related correction of abnormal behavioral and electrophysiological tests in APP/PS1 mice. The known actions of FTY720 and relationships with mitochondrial function are included. The conversion between metabolites (black font) or upregulation are denoted by a regular black arrow, sometimes accompanied by the respective enzyme name (purple font; corresponds to metabolic indicators calculated as ratios from the main measured substrate and product metabolites), whereas downregulation is symbolized by a round-headed curve. For visual clarity, not all existing reactions and connections are shown. Ratios of lipid subgroups (green font in italics) are positioned adjacent to the respective lipid class. Mutually exclusive pathway split is marked with black “ × ”. Observed changes (red arrow up – increase; blue arrow down – decrease) are distinguished as related to APP/PS1 genotype (arrow before the label) and FTY720 action (arrow after the label), further highlighted where FTY720 correction occurred (yellow background). Top analytes best corresponding to phenotypic improvements are framed (red – positive correlation; blue – negative correlation; dark yellow – group contains metabolites correlated in both directions). The presence of the changes is also divided into central system (brain; light ochre background) and peripheral system (plasma and liver; light purple background), with possible overlap
